Tceal9 (MGI:MGI:109567)
GO-CAM causal activity model. Organism: Mus musculus.

Annotated activities:
- Tceal9 has WW domain binding; input Prpf40a [PMID 9171351]